Receptor: Mst1r
Organism: Mus musculus
Protein name: Macrophage-stimulating protein receptor

Ligands in cell-cell communication lists:
1. Mst1 (Hepatocyte growth factor-like protein): listed by Baccin 2020, Cain 2020, CellTalkDB, ConnectomeDB2025, Ding 2016, LIANA mouse consensus, NicheNet v1, Skelly 2018; inferred from the human pair; secreted ligand; curators' verdict: not expressed; PMID 11593422, 8062829, 9045873
2. Plxnb2 (Plexin-B2): listed by NicheNet v1; predicted
3. Plxnb3 (Plexin-B3): listed by NicheNet v1; predicted